MNXR115024: 2-hydroxypyridine 5-monooxygenase

Reaction: a reduced two electron carrier (MNXM36) + 2-hydroxypyridine (MNXM4092) + O2 (MNXM735438) = 2,5-dihydroxypyridine (MNXM888) + Acceptor (MNXM8975) + H2O (WATER)
Not balanced or not checked.
Compounds:
- a reduced two electron carrier (MNXM36; metacycM:Donor-H2), H4*, charge 0, SMILES [H][*]([H])([H])[H]
- 2-hydroxypyridine (MNXM4092; chebi:16540), C5H5NO, charge 0, SMILES OC1=CC=CC=N1
- O2 (MNXM735438; chebi:15379), O2, charge 0, SMILES O=O
- 2,5-dihydroxypyridine (MNXM888; chebi:16364), C5H5NO2, charge 0, SMILES OC1=CC=C(O)N=C1
- Acceptor (MNXM8975; keggC:C00028)
- H2O (WATER; mnx:WATER), H2O, charge 0, SMILES [H]O[H]
EC numbers: 1.14.99.26 (2-hydroxypyridine 5-monooxygenase)

The same reaction in each source database:
- MetaCyc 2-HYDROXYPYRIDINE-5-MONOOXYGENASE-RXN: dioxygen + a reduced two electron carrier + 2-hydroxypyridine => 2,5-dihydroxypyridine + H2O + an oxidized electron carrier
- ModelSEED rxn17389 (2-hydroxypyridine 5-monooxygenase; 2-HYDROXYPYRIDINE-5-MONOOXYGENASE-RXN.c; 2-hydroxypyridine oxygenase; 2-hydroxypyridine,hydrogen-donor:oxygen oxidoreductase (5-hydroxylating)): O2 + 2-Pyridone + Donor-H2 = H2O + 2,5-Dihydroxypyridine + Acceptor
